4-phenylenediamine
Rattus norvegicus, Comparative Toxicogenomics Database, MeSH C029728

4-phenylenediamine results in increased mutagenesis of gene:
- Piga (PMID 30439388)
